Organism: Pseudomonas aeruginosa PAO1
Location: Cytoplasmic
General function: metabolic process, oxidation-reduction process
Specific function: flavin adenine dinucleotide binding, oxidoreductase activity, acting on the CH-CH group of donors, acyl-CoA dehydrogenase activity

Reactions:
a 2,3,4-saturated fatty acyl CoA + an oxidized electron-transfer flavoprotein + H + => a trans-2-enoyl-CoA + a reduced electron-transfer flavoprotein
a 2,3,4-saturated fatty acyl CoA + an oxidized electron-transfer flavoprotein + H+ => a trans-2-enoyl-CoA + a reduced electron-transfer flavoprotein

Gene Ontology:
Function: flavin adenine dinucleotide binding; oxidoreductase activity, acting on the CH-CH group of donors; acyl-CoA dehydrogenase activity
Process: metabolic process; oxidation-reduction process

Protein: probable acyl-CoA dehydrogenase (PA0879)